IWS1 (Homo sapiens): relations recorded in Comparative Toxicogenomics Database
This database curates links between chemicals and genes. Its gene-to-gene pairs are inferred by rule, often only because both genes are linked to the same chemical, so the cited papers may not show a direct effect.

IWS1 has its expression controlled by FGF2 [PMID 37664457]; INS [PMID 28628672].
IWS1 is affected by (-)-epigallocatechin 3-gallate [PMID 22079256]; 2,2',4,4'-Tetrabromodiphenyl ether [PMID 31675489]; 2,4,6-tribromophenol [PMID 31675489]; 3,3',5,5'-tetrabromobisphenol A [PMID 31675489]; 3-isobutyl-1-methyl-7H-xanthine [PMID 28628672]; Arsenic [PMID 25304211]; FR900359 [PMID 37730182]; Resveratrol [PMID 23557933]; aristolochic acid A [PMID 33212167]; atrazine [PMID 22378314]; benzo[a]pyrene [PMID 27901495]; benzo[a]pyrene diol epoxide I [PMID 19150397]; bisphenol A [PMID 33376534, 37567409]; bisphenol F [PMID 28628672]; caffeine [PMID 35688186]; cannabidiol [PMID 27918106]; coumarin [PMID 35688186]; decabromodiphenyl ether [PMID 31675489]; dexamethasone [PMID 28628672]; hydrogen peroxide [PMID 18951874]; indometacin [PMID 28628672]; ivermectin [PMID 32959892]; methylparaben [PMID 31745603]; ozone [PMID 35430440]; potassium chromate [PMID 22079256].
IWS1 is affected by ribonucleotide; thimerosal [PMID 27188386]; torcetrapib [PMID 23228038]; trichostatin A [PMID 28542535]; valproic acid [PMID 29154799].